# KLF12 (KLF transcription factor 12)

Organism: Homo sapiens
Source: OmniPath curated transcription factor targets

Targets, with the resources that list them (2):
- PRL (prolactin): CollecTRI, DoRothEA, ExTRI, TRRUST; PMID 23458459
- TFAP2A (transcription factor AP-2 alpha): CollecTRI, DoRothEA, ExTRI, FANTOM4, TRRUST; PMID 10704285, 11373277, 9858544
